Mce2R regulon
Rhodococcus opacus B4, RegPrecise 3

Biological process: Fatty acid metabolism
Regulator family: GntR/Others
Regulator locus tag: ROP_07730
Regulog: Mce2R - Nocardiaceae
Regulator type: Transcription factor
Size: 2 genes in 1 operons
Method: comparative genomics reconstruction; positions are relative to the first gene's start codon

Regulated operons:
Operon mce2R-fah
  Site: CGCACTGGTAAGACCACTTGA at -53 (score 5.6)
  mce2R (ROP_07730): Transcriptional regulator, GntR family
  fah (ROP_07740): Fatty acid hydroxylase FAH1P
